EC 2.3.1.112: D-tryptophan N-malonyltransferase (BRENDA)
Synonyms: malonyltransferase, D-tryptophan

Matern, U.; Feser, C.; Heller, W. N-Malonyltransferases from peanut (1984), Arch. Biochem. Biophys., 235, 218-227.
Organisms: Arachis hypogaea
Protein: peanut, cv. fastigiata (Junagarh-11 or cultivar Shulamit)
Natural substrates and products: malonyl-CoA + D-tryptophan -> CoA + N2-malonyl-D-tryptophan
Substrates and products: malonyl-CoA + 1-aminocyclopropan-1-carboxylic acid -> CoA + malonyl-1-aminocyclopropan-1-carboxylic acid (condensation at 50% the rate of the condensation with D-tryptophan); no substrates are L-tryptophan, anthranilate and 3,4-dichloroaniline
Activators (+): bovine serum albumin (2 mg/ml, activation)
KM: 0.005 mM for malonyl-CoA; 0.025 mM for D-tryptophan
Specific activity: 0.0002 µmol/min/mg
Source tissue: seedling
Subunits: monomer (1 * 38000, SDS-PAGE)
Molecular weight: 38000 Da (1 * 38000, SDS-PAGE); 40000 Da (gel filtration)
pH optimum: 8.8 (broad)
pH range: 7.5-9 (most active)
Temperature optimum: 30 °C (assay at)
Storage: -20°C, inactivation after 3 months; 4°C, considerable loss of activity after several weeks; glycerol, 10%, stabilizes during storage
Purification: partial